MNXR123422: RXN0-984.c

Reaction: formaldehyde + CO2 + adenine + succinate = 2-oxoglutarate + O2 + 1-methyladenine
Mass and charge balanced.
Compounds:
- formaldehyde (MNXM1364673; chebi:16842), CH2O, charge 0, SMILES [H]C([H])=O
- CO2 (MNXM13; chebi:16526), CO2, charge 0, SMILES O=C=O
- adenine (MNXM168; chebi:16708), C5H5N5, charge 0, SMILES NC1=C2N=CNC2=NC=N1
- succinate (MNXM25; chebi:30031), C4H4O4, charge -2, SMILES O=C([O-])CCC(=O)[O-]
- 2-oxoglutarate (MNXM1368744; chebi:16810), C5H4O5, charge -2, SMILES O=C([O-])CCC(=O)C(=O)[O-]
- O2 (MNXM735438; chebi:15379), O2, charge 0, SMILES O=O
- 1-methyladenine (MNXM735901; chebi:18083), C6H7N5, charge 0, SMILES CN1C=NC2=NC=NC2=C1N
EC numbers: 1.14.11.33 (DNA oxidative demethylase)

The same reaction in each source database:
- MetaCyc RXN0-984: N1-methyladenine + dioxygen + 2-oxoglutarate => adenine + CO2 + formaldehyde + succinate
- ModelSEED rxn26485 (RXN0-984.c): O2 + 2-Oxoglutarate + N1-methyladenine = CO2 + Succinate + Formaldehyde + Adenine
